G cgb00052 in Corynebacterium glutamicum ATCC 13032
Subsystem of iCBG21FR (BioModels MODEL2102050001), a genome-scale metabolic model of Corynebacterium glutamicum ATCC 13032. It holds 9 reactions and 10 genes.

- Sucrose 6-phosphate + H2O → D-Fructose + D-Glucose 6-phosphate in the cytosol. Beta-fructofuranosidase (EC 3.2.1.26), encoded by lcl_NC_006958_1_prot_WP_011014131_1_1083 or lcl_NC_006958_1_prot_WP_020948636_1_2521.
- D-Glucose 1-phosphate ⇌ D-Glucose 6-phosphate in the cytosol. Phosphoglucomutase (EC 5.4.2.5, 5.4.2.8, 5.4.2.2), encoded by lcl_NC_006958_1_prot_WP_011014410_1_1465 or lcl_NC_006958_1_prot_WP_011015199_1_2420.
- ATP + D-Galactose ⇌ Alpha-D-Galactose 1-phosphate + H+ + ADP in the cytosol. Galactokinase (EC 2.7.1.6), encoded by lcl_NC_006958_1_prot_WP_003856970_1_2121.
- H+ + UTP + D-Glucose 1-phosphate → Diphosphate + UDPglucose in the cytosol. UTP-glucose-1-phosphate uridylyltransferase (irreversible) (EC 2.7.7.9, 2.7.7.64), encoded by lcl_NC_006958_1_prot_WP_003858460_1_857.
- UDPglucose ⇌ UDPgalactose in the cytosol. UDPglucose 4-epimerase (EC 5.1.3.2), encoded by lcl_NC_006958_1_prot_WP_011013564_1_319 or lcl_NC_006958_1_prot_WP_011014754_1_1820 or lcl_NC_006958_1_prot_WP_011265533_1_342.
- Raffinose + H2O → Melibiose + D-Fructose in the cytosol. Raffinose hydrolyzing enzyme (EC 3.2.1.26), encoded by lcl_NC_006958_1_prot_WP_011014131_1_1083 or lcl_NC_006958_1_prot_WP_020948636_1_2521.
- H2O + Sucrose → D-Fructose + D-Glucose in the cytosol. Sucrose hydrolyzing enzyme (EC 2.4.1.10, 2.4.1.4, 3.2.1.26, 3.2.1.48, 3.2.1.10, 3.2.1.20, 2.4.1.9), encoded by lcl_NC_006958_1_prot_WP_011014131_1_1083 or lcl_NC_006958_1_prot_WP_020948636_1_2521.
- ATP + D-Glucose → H+ + ADP + D-Glucose 6-phosphate in the cytosol. Hexokinase (D-glucose:ATP) (EC 2.7.1.1, 2.7.1.2), encoded by lcl_NC_006958_1_prot_WP_011014942_1_2078.
- DTDPglucose ⇌ Dtdp-galactose in the cytosol. UDPglucose 4-epimerase, encoded by lcl_NC_006958_1_prot_WP_011013564_1_319.

Genes: lcl_NC_006958_1_prot_WP_011014131_1_1083, lcl_NC_006958_1_prot_WP_020948636_1_2521, lcl_NC_006958_1_prot_WP_003856970_1_2121, lcl_NC_006958_1_prot_WP_003858460_1_857, lcl_NC_006958_1_prot_WP_011014942_1_2078, lcl_NC_006958_1_prot_WP_011014410_1_1465, lcl_NC_006958_1_prot_WP_011015199_1_2420, lcl_NC_006958_1_prot_WP_011013564_1_319, lcl_NC_006958_1_prot_WP_011014754_1_1820, lcl_NC_006958_1_prot_WP_011265533_1_342